Organism: Homo sapiens

Receptors in cell-cell communication lists:
- EDNRA (Endothelin-1 receptor): listed by Baccin 2019 (via LIANA), CellCall (via LIANA), CellChatDB (via LIANA), CellChatDB v2, CellPhoneDB v5, CellTalkDB, Cellinker (via LIANA), ConnectomeDB2025, EMBRACE (via LIANA), Guide to Pharmacology (via LIANA), HPMR (via LIANA), ICELLNET (via LIANA), ICELLNET v2, Kirouac 2010 (via LIANA), LIANA consensus, LRdb, NicheNet v1, NicheNet v2, OmniPath ligrecextra, Pavlicev 2017, Ramilowski 2015, Raredon 2019, connectomeDB2020, iTALK; EDN signalling; secreted signaling; KEGG: hsa04080; Signaling by Endothelin; ligand-receptor; Vasoconstrictor peptide; secreted ligand; literature supported; stimulation; Vasoactive; PMID 15629009, 8440682, 7647976, 9082970, 10770212, 36882417, 16597412, 23597562, 6479761, 90829707, 7509919, 16713569
- EDNRB (Endothelin receptor type B): listed by Baccin 2019 (via LIANA), CellCall (via LIANA), CellChatDB (via LIANA), CellChatDB v2, CellPhoneDB v5, CellTalkDB, Cellinker (via LIANA), ConnectomeDB2025, EMBRACE (via LIANA), ICELLNET (via LIANA), ICELLNET v2, LIANA consensus, LRdb, NicheNet v1, NicheNet v2, OmniPath ligrecextra, Pavlicev 2017, Ramilowski 2015, connectomeDB2020, iTALK; EDN signalling; secreted signaling; KEGG: hsa04080; Signaling by Endothelin; ligand-receptor; Vasoconstrictor peptide; secreted ligand; literature supported; predicted; stimulation; PMID 15629009, 8440682, 12972292, 1713452, 2175397, 7524189, 36882417, 16597412, 23597562, 37096326, 16713569
- KEL (Kell blood group glycoprotein): listed by Baccin 2019 (via LIANA), CellTalkDB, Cellinker (via LIANA), EMBRACE (via LIANA), LIANA consensus, LRdb, OmniPath ligrecextra, Ramilowski 2015, connectomeDB2020, iTALK; secreted ligand; literature supported; PMID 10438732
- ADGRL4 (Adhesion G protein-coupled receptor L4): listed by CellTalkDB, LIANA consensus, LRdb, NicheNet v2, OmniPath ligrecextra; PMID 32196115
- ELTD1: listed by Ramilowski 2015, iTALK; putative
- ADRA1A (Alpha-1A adrenergic receptor): listed by NicheNet v1; predicted
- ADRA1B (Alpha-1B adrenergic receptor): listed by NicheNet v1; predicted
- ADRA1D (Alpha-1D adrenergic receptor): listed by NicheNet v1; predicted
- AGTR1 (Type-1 angiotensin II receptor): listed by NicheNet v1; predicted
- AVPR1A (Vasopressin V1a receptor): listed by NicheNet v1; predicted
- AVPR1B (Vasopressin V1b receptor): listed by NicheNet v1; predicted
- BDKRB1 (B1 bradykinin receptor): listed by NicheNet v1; predicted
- BDKRB2 (B2 bradykinin receptor): listed by NicheNet v1; predicted
- CASR (Extracellular calcium-sensing receptor): listed by NicheNet v1; predicted
- CCKAR (Cholecystokinin receptor type A): listed by NicheNet v1; predicted
- CCKBR (Gastrin/cholecystokinin type B receptor): listed by NicheNet v1; predicted
- CHRM1 (Muscarinic acetylcholine receptor M1): listed by NicheNet v1; predicted
- CHRM3 (Muscarinic acetylcholine receptor M3): listed by NicheNet v1; predicted
- CHRM5 (Muscarinic acetylcholine receptor M5): listed by NicheNet v1; predicted
- CYSLTR1 (Cysteinyl leukotriene receptor 1): listed by NicheNet v1; predicted
- CYSLTR2 (Cysteinyl leukotriene receptor 2): listed by NicheNet v1; predicted
- ECE1 (Endothelin-converting enzyme 1): listed by NicheNet v2
- EGFR (Epidermal growth factor receptor): listed by NicheNet v2
- F2R (Proteinase-activated receptor 1): listed by NicheNet v1; predicted
- F2RL1 (Proteinase-activated receptor 2): listed by NicheNet v1; predicted
- F2RL2 (Proteinase-activated receptor 3): listed by NicheNet v1; predicted
- F2RL3 (Proteinase-activated receptor 4): listed by NicheNet v1; predicted
- FFAR1 (Free fatty acid receptor 1): listed by NicheNet v1; predicted
- FFAR2 (Free fatty acid receptor 2): listed by NicheNet v1; predicted
- FFAR3 (Free fatty acid receptor 3): listed by NicheNet v1; predicted
- FPR2 (N-formyl peptide receptor 2): listed by NicheNet v1; predicted
- GCGR (Glucagon receptor): listed by NicheNet v1; predicted
- GHSR (Growth hormone secretagogue receptor type 1): listed by NicheNet v1; predicted
- GNRHR (Gonadotropin-releasing hormone receptor): listed by NicheNet v1; predicted
- GPR132 (Probable G protein-coupled receptor 132): listed by NicheNet v1; predicted
- GPR17 (Uracil nucleotide/cysteinyl leukotriene receptor): listed by NicheNet v1; predicted
- GPR4 (G protein-coupled receptor 4): listed by NicheNet v1; predicted
- GPR65 (G protein-coupled receptor 65): listed by NicheNet v1; predicted
- GPR68 (G protein-coupled receptor 68): listed by NicheNet v1; predicted
- GPRC6A (G protein-coupled receptor family C group 6 member A): listed by NicheNet v1; predicted
- GRM1 (Metabotropic glutamate receptor 1): listed by NicheNet v1; predicted
- GRM5 (Metabotropic glutamate receptor 5): listed by NicheNet v1; predicted
- GRPR (Gastrin-releasing peptide receptor): listed by NicheNet v1; predicted
- HCRTR1 (Orexin/Hypocretin receptor type 1): listed by NicheNet v1; predicted
- HCRTR2 (Orexin receptor type 2): listed by NicheNet v1; predicted
- HRH1 (Histamine H1 receptor): listed by NicheNet v1; predicted
- HTR2A (5-hydroxytryptamine receptor 2A): listed by NicheNet v1; predicted
- HTR2B (5-hydroxytryptamine receptor 2B): listed by NicheNet v1; predicted
- HTR2C (5-hydroxytryptamine receptor 2C): listed by NicheNet v1; predicted
- KISS1R (KiSS-1 receptor): listed by NicheNet v1; predicted
- LPAR1 (Lysophosphatidic acid receptor 1): listed by NicheNet v1; predicted
- LPAR2 (Lysophosphatidic acid receptor 2): listed by NicheNet v1; predicted
- LPAR3 (Lysophosphatidic acid receptor 3): listed by NicheNet v1; predicted
- LPAR4 (Lysophosphatidic acid receptor 4): listed by NicheNet v1; predicted
- LPAR5 (Lysophosphatidic acid receptor 5): listed by NicheNet v1; predicted
- LPAR6 (Lysophosphatidic acid receptor 6): listed by NicheNet v1; predicted
- LTB4R (Leukotriene B4 receptor 1): listed by NicheNet v1; predicted
- LTB4R2 (Leukotriene B4 receptor 2): listed by NicheNet v1; predicted
- MCHR1 (Melanin-concentrating hormone receptor 1): listed by NicheNet v1; predicted
- NMBR (Neuromedin-B receptor): listed by NicheNet v1; predicted
- NMUR1 (Neuromedin-U receptor 1): listed by NicheNet v1; predicted
- NMUR2 (Neuromedin-U receptor 2): listed by NicheNet v1; predicted
- NPFFR1 (Neuropeptide FF receptor 1): listed by NicheNet v1; predicted
- NPFFR2 (Neuropeptide FF receptor 2): listed by NicheNet v1; predicted
- NPSR1 (Neuropeptide S receptor): listed by NicheNet v1; predicted
- NTSR1 (Neurotensin receptor type 1): listed by NicheNet v1; predicted
- NTSR2 (Neurotensin receptor type 2): listed by NicheNet v1; predicted
- OPN4 (Melanopsin): listed by NicheNet v1; predicted
- OXTR (Oxytocin receptor): listed by NicheNet v1; predicted
- P2RY1 (P2Y purinoceptor 1): listed by NicheNet v1; predicted
- P2RY10 (Putative P2Y purinoceptor 10): listed by NicheNet v1; predicted
- P2RY2 (P2Y purinoceptor 2): listed by NicheNet v1; predicted
- P2RY6 (P2Y purinoceptor 6): listed by NicheNet v1; predicted
- PROKR1 (Prokineticin receptor 1): listed by NicheNet v1; predicted
- PROKR2 (Prokineticin receptor 2): listed by NicheNet v1; predicted
- PTAFR (Platelet-activating factor receptor): listed by NicheNet v1; predicted
- PTGER1 (Prostaglandin E2 receptor EP1 subtype): listed by NicheNet v1; predicted
- PTGFR (Prostaglandin F2-alpha receptor): listed by NicheNet v1; predicted
- QRFPR (Pyroglutamylated RF-amide peptide receptor): listed by NicheNet v1; predicted
- TACR1 (Substance-P receptor): listed by NicheNet v1; predicted
- TACR2 (Substance-K receptor): listed by NicheNet v1; predicted
- TACR3 (Neuromedin-K receptor): listed by NicheNet v1; predicted
- TBXA2R (Thromboxane A2 receptor): listed by NicheNet v1; predicted
- TRHR (Thyrotropin-releasing hormone receptor): listed by NicheNet v1; predicted
- UTS2R (Urotensin-2 receptor): listed by NicheNet v1; predicted
- XCR1 (Chemokine XC receptor 1): listed by NicheNet v1; predicted

Ligand: EDN1
Protein name: Endothelin-1